MNXR202921: reaction in the MetaNetX namespace

Reaction: a long-chain 3-oxo-fatty acyl-CoA (MNXM1089030) + CoA (MNXM727276) = acetyl-CoA (MNXM1104266) + a long-chain fatty acyl-CoA (MNXM146118)
Not balanced or not checked.

The same reaction in each source database:
- Rhea 78899: a long-chain fatty acyl-CoA + acetyl-CoA = a long-chain 3-oxo-fatty acyl-CoA + CoA
